Pathway: L-leucine biosynthesis
Organism: Variovorax paradoxus (strain S110)

Class: Amino-acid biosynthesis

Sub-pathway: L-leucine from 3-methyl-2-oxobutanoate
Step 1 of 4: 2-isopropylmalate synthase, gene leuA (Vapar_2374), UniProt C5CYP2, EC 2.3.3.13
  3-methyl-2-oxobutanoate + acetyl-CoA + H2O = (2S)-2-isopropylmalate + CoA + H(+) [RHEA:21524]
  Cofactors: Mn(2+)
  Location: Cytoplasm
  Function: Catalyzes the condensation of the acetyl group of acetyl-CoA with 3-methyl-2-oxobutanoate (2-ketoisovalerate) to form 3-carboxy-3-hydroxy-4-methylpentanoate (2-isopropylmalate).
  Evidence for the pathway: by sequence model
Step 2 of 4: 3-isopropylmalate dehydratase large subunit, gene leuC (Vapar_1422), UniProt C5CSH5, EC 4.2.1.33
  (2R,3S)-3-isopropylmalate = (2S)-2-isopropylmalate [RHEA:32287]
  Cofactors: [4Fe-4S] cluster
  Function: Catalyzes the isomerization between 2-isopropylmalate and 3-isopropylmalate, via the formation of 2-isopropylmaleate.
  Evidence for the pathway: by sequence model
Step 2 of 4: 3-isopropylmalate dehydratase small subunit, gene leuD (Vapar_1421), UniProt C5CSH4, EC 4.2.1.33
  (2R,3S)-3-isopropylmalate = (2S)-2-isopropylmalate [RHEA:32287]
  Function: Catalyzes the isomerization between 2-isopropylmalate and 3-isopropylmalate, via the formation of 2-isopropylmaleate.
  Evidence for the pathway: by sequence model
